A KEGG ortholog group

[Functional classification]
KEGG Orthology (KO) > Brite Hierarchies > Protein families: signaling and cellular processes > Transporters
Transporters > Other transporters > Pores ion channels

This ortholog is biopolymer transport protein TolR.
KEGG ortholog K03560
Symbol: tolR

[Genes in model organisms]
Escherichia coli K-12 MG1655: tolR
Pseudomonas aeruginosa PAO1: exbD1, tolR

[Cross-references]
COG: COG0848
TC: 1.A.30.2.2

[References]
Eick-Helmerich K and Braun V. Import of biopolymers into Escherichia coli: nucleotide sequences of the exbB and exbD genes are homologous to those of the tolQ and tolR genes, respectively. J Bacteriol 171:5117-26 (1989) PMID:2670903
Kampfenkel K and Braun V. Membrane topologies of the TolQ and TolR proteins of Escherichia coli: inactivation of TolQ by a missense mutation in the proposed first transmembrane segment. J Bacteriol 175:4485-91 (1993) PMID:8331075
